Compound: Cyclacillin
KEGG compound C12766
Also called: Ciclacillin

[Properties]
* Formula: C15H23N3O4S
* Exact mass: 341.1409
* Mol weight: 341.43

[Comment]
* Same as: D01334

[Cross-references]
* CAS: 3485-14-1
* PubChem: 583155
* ChEBI: 31444
* NIKKAJI: J3.403G
